harman
Rattus norvegicus, Comparative Toxicogenomics Database, MeSH C005010

Harman results in increased activity of protein:
- Cyp1a1 (PMID 20732341)

Harman results in increased expression of mRNA:
- Cyp1a1 (PMID 20732341)
